Regulon: serC regulon
Organism: Rhizobium sp. NGR234
Source: RegPrecise 3
Regulator type: RNA regulatory element
Size: 2 genes in 1 operons
Method: comparative genomics reconstruction; positions are relative to the first gene's start codon
Biological process: Serine biosynthesis
Regulator family: RF00517
Regulog: serC - Rhizobiales

Regulated operons:
Operon serC-serA
  Element: ACGGCGGGACACCCC... at -51 (score 71)
  serC (NGR_c27710): Phosphoserine aminotransferase (EC 2.6.1.52)
  serA (NGR_c27700): D-3-phosphoglycerate dehydrogenase (EC 1.1.1.95)
